Pathway figure: Proposed model for hypertrophy induced by Herpud1 silencing
Paper: Herpud1 negatively regulates pathological cardiac hypertrophy by inducing IP3 receptor degradation. Natalia Torrealba, et al. Sci Rep. 2017;7:13402. PMC5645377, F7

Caption: Proposed model for hypertrophy induced by Herpud1 silencing. Herpud1 plays a role in the regulation of Ca2+ levels in cardiomyocytes, possibly by modulating IP3R degradation. Reduction in Herpud1 protein levels allows for activation of pro-hypertrophic signaling cascades such as the calcineurin/NFAT pathway. This new evidence suggests an alternative model for the development of pathological cardiac hypertrophy and a novel putative pharmacological treatment target.
